SLIT and NTRK-like protein 2
KEGG ortholog K25833
Symbol: SLITRK2

Pathways:
Cell adhesion molecules (map04514)
IgSF CAM signaling (map04517)

Diseases:
X-linked intellectual developmental disorder (H00480)

Genes in model organisms:
Homo sapiens (human): SLITRK2
Mus musculus (house mouse): Slitrk2
Rattus norvegicus (rat): Slitrk2
Danio rerio (zebrafish): slitrk2

References:
Aruga J et al. Human SLITRK family genes: genomic organization and expression profiling in normal brain and brain tumor tissue. Gene 315:87-94 (2003) doi:10.1016/s0378-1119(03)00715-7
